# probable periplasmic spermidine/putrescine-binding protein (PA2711); also called potF4

Organism: Pseudomonas aeruginosa PAO1
Location: Periplasmic
General function: polyamine transport
Specific function: polyamine binding